An enzyme

[Reaction]
* p-cumate + NADH + H+ + O2 = (2R,3S)-2,3-dihydroxy-2,3-dihydro-p-cumate + NAD+

[Reactions in KEGG]
* p-Cumate + Oxygen + NADH + H+ <=> cis-2,3-Dihydroxy-2,3-dihydro-p-cumate + NAD+ (R05247)

[Substrates]
* p-cumate; NADH; H+; O2

[Products]
* (2R,3S)-2,3-dihydroxy-2,3-dihydro-p-cumate; NAD+

[Pathways]
* Xylene degradation (map00622)
* Metabolic pathways (map01100)
* Microbial metabolism in diverse environments (map01120)

This enzyme is p-cumate 2,3-dioxygenase.
EC 1.14.12.25
Class: Oxidoreductases > Acting on paired donors, with incorporation or reduction of molecular oxygen > With NADH or NADPH as one donor, and incorporation of two atoms of oxygen into the other donor
Systematic name: 4-isopropylbenzoate:oxygen 2,3-oxidoreductase

[Comment]
* The enzyme, characterized from several Pseudomonas strains, is involved in the degradation of p-cymene and p-cumate. It comprises four components: a ferredoxin, a ferredoxin reductase, and two subunits of a catalytic component. The enzyme can also act on indole, transforming it to the water-insoluble blue dye indigo.

[Orthologs]
* p-cumate 2,3-dioxygenase subunit alpha (cmtAb, K10619)
* p-cumate 2,3-dioxygenase subunit beta (cmtAc, K16303)

[History]
* EC 1.14.12.25 created 2016

[References]
* DeFrank JJ and Ribbons DW. p-cymene pathway in Pseudomonas putida: initial reactions. J Bacteriol 129:1356-64 (1977) PMID:845117
* Wigmore GJ and Ribbons DW. p-Cymene pathway in Pseudomonas putida: selective enrichment of defective mutants by using halogenated substrate analogs. J Bacteriol 143:816-24 (1980) PMID:7204334
* Eaton RW and Chapman PJ. Formation of indigo and related compounds from indolecarboxylic acids by aromatic acid-degrading bacteria: chromogenic reactions for cloning genes encoding dioxygenases that act on aromatic acids. J Bacteriol 177:6983-8 (1995) PMID:7592495
* Eaton RW. p-Cumate catabolic pathway in Pseudomonas putida Fl: cloning and characterization of DNA carrying the cmt operon. J Bacteriol 178:1351-62 (1996) PMID:8631713
